Phospholipid metabolism in Bacillus cereus (strain AH187)

Class: Lipid metabolism

Member: Phosphate acyltransferase, gene plsX (BCAH187_A3901), UniProt B7HLI6, EC 2.3.1.274
  a fatty acyl-[ACP] + phosphate = an acyl phosphate + holo-[ACP] [RHEA:42292]
  Location: Cytoplasm
  Function: Catalyzes the reversible formation of acyl-phosphate (acyl-PO(4)) from acyl-[acyl-carrier-protein] (acyl-ACP). This enzyme utilizes acyl-ACP as fatty acyl donor, but not acyl-CoA.
  Evidence for the pathway: by sequence model
